A drug

Properties
- Formula: C18H27NO5
- Exact mass: 337.1889
- Mol weight: 337.41

Efficacy
- Anesthetic (intravenous)

Interactions
- DDI search

Class
- Neuropsychiatric agent
- DG02030  Anesthetics
- DG02027  General anesthetics

Name of this drug: Propanidid (USAN/INN)
KEGG drug D05626
Also called: Epontol (TN)

Classification
- Anatomical Therapeutic Chemical (ATC) classification > N NERVOUS SYSTEM > N01 ANESTHETICS > N01A ANESTHETICS, GENERAL > N01AX Other general anesthetics > N01AX04 Propanidid
- Drug groups > Neuropsychiatric agent > DG02030  Anesthetics > DG02027  General anesthetics

Comment
- ATC code: N01AX04

Cross-references
- CAS: 1421-14-3
- PubChem: 47207288
- LigandBox: D05626
- NIKKAJI: J7.486A
